Nyman2012_InsulinSignalling (BioModels BIOMD0000000423)

Organism: Murinae
Publication: PMID 22248283
Annotated as: GO:0008286

This model is from the article:
Mechanistic explanations for counter-intuitive phosphorylation dynamics of the insulin receptor and insulin receptor substrate-1 in response to insulin in murine adipocytes.
Nyman E, Fagerholm S, Jullesson D, Strålfors P, Cedersund G. FEBS J. 2012 Jan 16. 22248283 ,
Abstract:
Insulin signaling through insulin receptor (IR) and insulin receptor substrate-1 (IRS1) is important for insulin control of target cells. We have previously demonstrated a rapid and simultaneous overshoot behavior in the phosphorylation dynamics of IR and IRS1 in human adipocytes. Herein, we demonstrate that in murine adipocytes a similar overshoot behavior is not simultaneous for IR and IRS1. The peak of IRS1 phosphorylation, which is a direct consequence of the phosphorylation and the activation of IR, occurs earlier than the peak of IR phosphorylation. We used a conclusive modeling framework to unravel the mechanisms behind this counter-intuitive order of phosphorylation. Through a number of rejections, we demonstrate that two fundamentally different mechanisms may create the reversed order of peaks: (i) two pools of phosphorylated IR, where a large pool of internalized IR peaks late, but phosphorylation of IRS1 is governed by a small plasma membrane-localized pool of IR with an early peak, or (ii) inhibition of the IR-catalyzed phosphorylation of IRS1 by negative feedback. Although (i) may explain the reversed order, this two-pool hypothesis alone requires extensive internalization of IR, which is not supported by experimental data. However, with the additional assumption of limiting concentrations of IRS1, (i) can explain all data. Also, (ii) can explain all available data. Our findings illustrate how modeling can potentiate reasoning, to help draw nontrivial conclusions regarding competing mechanisms in signaling networks. Our work also reveals new differences between human and murine insulin signaling. Database The mathematical model described here has been submitted to the Online Cellular Systems Modelling Database and can be accessed at http://jjj.biochem.sun.ac.za/database/nyman/index.html free of charge.

Compartments: default (size 1) GO:0005623

Species
- IR: initial 8.94068; UniProt P15208 Insr
- IRins: initial 0.59689; UniProt P15208 Insr; UniProt P01325 Ins1
- IRp: initial 0.0383526; UniProt P15208 Insr; KEGG C00562
- IRiP: initial 0.424077; UniProt P15208 Insr; KEGG C00562
- IRi: initial 4.83864e-06; UniProt P15208 Insr
- IRS: initial 9.43998; UniProt P35569 Irs1
- IRSiP: initial 0.560018; UniProt P35569 Irs1; KEGG C00562
- X: initial 9.99636; FMA:74531
- Xp: initial 0.00364114; KEGG C00562; FMA:74531

Reactions
1. v1a: IR => IRins
   rate = k1a * ins * IR + k1aBasic * IR
2. v1b: IRins => IR
   rate = k1b * IRins
3. v1c: IRins => IRp
   rate = k1c * IRins
4. v1d: IRp => IRiP
   rate = k1d * IRp
5. v1e: IRiP => IRi
   modifier: Xp (raises the rate)
   rate = IRiP * (k1e + k1f * Xp / (1 + Xp))
6. v1g: IRp => IR
   rate = k1g * IRp
7. v1r: IRi => IR
   rate = k1r * IRi
8. v2: IRS => IRSiP
   modifiers: IRiP (raises the rate), IRp (raises the rate), Xp (lowers the rate)
   rate = k21 * IRS * (IRp + k22 * IRiP) / (1 + km23 * Xp)
9. vm2: IRSiP => IRS
   rate = km2 * IRSiP
10. v3: X => Xp
   modifier: IRSiP (raises the rate)
   rate = k3 * X * IRSiP
11. vm3: Xp => X
   rate = km3 * Xp

Rules and equations
- measIRS1 = IRSiP
- measIRp = IRp + IRiP
- IRmem = IRp + IRins + IR

Parameters
k1a = 0.153418; k1aBasic = 0.0383389; k1b = 3.4699e-06; k1c = 0.574266; k1d = 4.78844; k1e = 5.25027e-05; k1f = 119.353; k1g = 4.14899; k1r = 37954.7; k21 = 538004; k22 = 1.7252e-06; km2 = 262759
km23 = 88.9096; k3 = 8.62917e-05; km3 = 0.132671; ins = 100